# SHANK1
Organism: Homo sapiens
Identifier: Q9Y566
Protein name: SH3 and multiple ankyrin repeat domains protein 1

Regulation collected from pathway and interaction resources:
DLGAP1 (DLG-associated protein 1) activates SHANK1 [CA1, Cui2007, HINT, HPRD, SIGNOR, Wang; PMID 10433268, 12954649, 20573181, 28179641]
HOMER1 (Homer protein homolog 1) activates SHANK1 [HPRD, SIGNOR; PMID 10433269, 17243894]
RPS6KA2 (Ribosomal protein S6 kinase alpha-2) acts on SHANK1 [HINT, HPRD, PhosphoPoint; PMID 16217014, 30126976]
SSTR2 (Somatostatin receptor type 2) acts on SHANK1 [HINT, HPRD, Ramilowski2015; PMID 10551867, 11087996]
ABCA1 (Phospholipid-transporting ATPase ABCA1) acts on SHANK1 [HPRD, Ramilowski2015; PMID 16192279]
DLGAP2 (DLG-associated protein 2) activates SHANK1 [SIGNOR; PMID 28179641]
DLGAP3 (DLG-associated protein 3) activates SHANK1 [SIGNOR; PMID 28179641]
DLGAP4 (DLG-associated protein 4) activates SHANK1 [SIGNOR; PMID 28179641]
DLGAP5 (DLG-associated protein 5) activates SHANK1 [SIGNOR; PMID 28179641]
FMR1 (Fragile X messenger ribonucleoprotein 1) activates SHANK1 [SIGNOR; PMID 32118033]
FUS (RNA-binding protein FUS) activates SHANK1 [SIGNOR; PMID 32118033]
RPS6KA3 (Ribosomal protein S6 kinase alpha-3) acts on SHANK1 [HPRD, PhosphoPoint; PMID 16217014]
NR1I2 (Nuclear receptor subfamily 1 group I member 2) induces transcription of SHANK1 [HTRI, HTRIdb, DoRothEA confidence D; PMID 19129222]
Binding partners, no direction known: ACE2 [HINT, IntAct; PMID 33436498, 34835087, 888800000366]; BAIAP2 [BioGRID, HPRD, LMPID, Lit-BM-17, SPIKE; PMID 15255944, 12504591, 16713569]; CTTN [CA1, Cui2007, Wang; PMID 10433268]; HOMER2 [CA1, Cui2007, Wang; PMID 10433269]; SHANK1 [BioGRID, HINT, HPRD, Lit-BM-17; PMID 12954649, 23897824, 34163731, 34163995]; SHARPIN [HINT, HPRD, Lit-BM-17; PMID 11178875, 12753155]; STAT1 [SPIKE; PMID 20936779]

Intercellular roles and location: cell surface, cell surface ligand, extracellular, intracellular
SIGNOR pathways: Glutamatergic synapse